Organism: Rattus norvegicus

Ligands in cell-cell communication lists:
1. S100a8 (Protein S100-A8): listed by ConnectomeDB2025; PMID 27312849
2. S100a9 (Protein S100-A9): listed by ConnectomeDB2025; PMID 27312849

Receptor: Cd68